ROS Detoxification in Streptomyces albus J1074
Subsystem of Salb-GEM, a genome-scale metabolic model of Streptomyces albus J1074. It holds 2 reactions and 8 genes.
The model file names no subsystems; reactions are grouped by the subsystem or pathway that their identifiers have in BiGG, VMH, KEGG or MetaCyc, so a group may be only a fragment of its pathway.

1. catalase (CAT), EC 1.11.1.6
   2 Hydrogen peroxide → 2 H2O + O2  (cytoplasm)
   Genes: XNR_0640 or XNR_1593 or XNR_1945 or XNR_4128 or XNR_4489 or XNR_0640 or XNR_1593 or XNR_1945 or (XNR_4489 and XNR_4409) or XNR_0640 or XNR_1593 or XNR_1945 or XNR_4128 or XNR_4489 or XNR_0640 or XNR_1593 or XNR_4128
   Note: Included by getModelFromHomology

2. superoxide dismutase (SPODM), EC 1.15.1.1
   2 H+ + 2 Superoxide anion → Hydrogen peroxide + O2  (cytoplasm)
   Genes: XNR_1545 or XNR_4311
   Note: Included by getModelFromHomology